# yvaK to ssrA operon

Organism: Bacillus subtilis 168
Source: SubtiWiki

Genes in order:
1. yvaK (BSU_33620): unknown
2. rnr (BSU_33610): exoribonuclease RNase R (EC 3.1.-.-)
3. smpB (BSU_33600): tmRNA-binding protein
4. ssrA (BSU_misc_RNA_55): tmRNA

Sigma factor: sigB
